Regulog: T-box(Ile) - Bacillales
Species: Bacillales
Database: RegPrecise 3
Biological process: Amino acid metabolism
Effector: Ile-tRNA
Regulator family: RF00230
Regulator type: RNA regulatory element
Genomes: Bacillus clausii KSM-K16 (1 genes); Oceanobacillus iheyensis HTE831 (10 genes); Bacillus subtilis subsp. subtilis str. 168 (1 genes); Bacillus cereus ATCC 14579 (8 genes); Geobacillus kaustophilus HTA426 (1 genes); Bacillus halodurans C-125 (1 genes); Bacillus licheniformis DSM 13 (1 genes); Bacillus pumilus SAFR-032 (1 genes); Paenibacillus sp. JDR-2 (1 genes); Bacillus amyloliquefaciens FZB42 (1 genes); Anoxybacillus flavithermus WK1 (1 genes)

Regulated gene orthologs, most conserved first:
- ileS (Isoleucyl-tRNA synthetase (EC 6.1.1.5)): 10 of 11 genomes (ABC2342, OB1484, BSU15430, BC3895, GK1136, BH2545, BLi01762, BPUM_1442, RBAM_015260, Aflv_1812)
- ileS2 (Isoleucyl-tRNA synthetase (EC 6.1.1.5)): 2 of 11 genomes (OB0362, BC2164)
- ilvB (Acetolactate synthase large subunit (EC 2.2.1.6)): 2 of 11 genomes (OB2623, BC1777)
- ilvC (Ketol-acid reductoisomerase (EC 1.1.1.86)): 2 of 11 genomes (OB2621, BC1779)
- ilvA (Threonine dehydratase (EC 4.3.1.19)): 2 of 11 genomes (OB2616, BC1781)
- ilvH (Acetolactate synthase small subunit (EC 2.2.1.6)): 1 of 11 genomes (OB2622)
- leuA (2-isopropylmalate synthase (EC 2.3.3.13)): 1 of 11 genomes (OB2620)
- leuB (3-isopropylmalate dehydrogenase (EC 1.1.1.85)): 1 of 11 genomes (OB2619)
- leuC (3-isopropylmalate dehydratase large subunit (EC 4.2.1.33)): 1 of 11 genomes (OB2618)
- leuD (3-isopropylmalate dehydratase small subunit (EC 4.2.1.33)): 1 of 11 genomes (OB2617)
- brnQ (Branched-chain amino acid transport system carrier protein BraB): 1 of 11 genomes (BC1441)
- ilvE (Branched-chain amino acid aminotransferase (EC 2.6.1.42)): 1 of 11 genomes (BC1776)
- ilvD (Dihydroxy-acid dehydratase (EC 4.2.1.9)): 1 of 11 genomes (BC1780)
